RHEA:47024: [DsrC protein]-S-sulfanyl-L-cysteine/L-cysteine + 3 A + 3 H2O = [DsrC protein]-S-sulfo-L-cysteine/L-cysteine + 3 AH2 + H(+)

Left side:
- [DsrC protein]-S-sulfanyl-L-cysteine/L-cysteine: GENERIC:11724; reactive part L-cysteine residue (CHEBI:29950); reactive part S-sulfanyl-L-cysteine residue (CHEBI:61963)
- 3 x A [hydrogen acceptor]: CHEBI:13193; formula R, charge 0; SMILES *
- 3 x H2O [water]: CHEBI:15377; formula H2O, charge 0; SMILES O
Right side:
- [DsrC protein]-S-sulfo-L-cysteine/L-cysteine: GENERIC:11725; reactive part L-cysteine residue (CHEBI:29950); reactive part S-sulfo-L-cysteine residue (CHEBI:87169)
- H(+) [hydron]: CHEBI:15378; formula H, charge 1; SMILES [H+]
- 3 x AH2 [hydrogen donor]: CHEBI:17499; formula H2R, charge 0; SMILES [H]*[H]
Reaction SMILES (left to right): *N[C@@H](CS)C(*)=O.*N[C@@H](CSS)C(*)=O.*.*.*.[H]O[H].[H]O[H].[H]O[H]>>*N[C@@H](CS)C(*)=O.*N[C@@H](CSS(=O)(=O)[O-])C(*)=O.[H]*[H].[H]*[H].[H]*[H].[H+]
Status: approved, chemically balanced.
Comment: RHEA:47024 part of RHEA:47020.

Literature: PMID:18829451, PMID:24662917, PMID:9695921, PMID:7338517
